Organism: Homo sapiens
Source: CollecTRI
Content: signed transcription factor to target gene interactions collected from curated and text-mined resources

Targets with no sign in the literature, counted as activated by default (1):
- RPE65 (retinoid isomerohydrolase RPE65): ExTRI; PMID 16714237

Transcription factor: ZNF492 (zinc finger protein 492)
